Ccl4: innate immunity interactions
Curated in InnateDB. Organism: Mus musculus.

CCBP2 interacts with Ccl4 (physical association). competition binding, ovary cell line, PMID 9405404
Ccl4 interacts with Ccbp2 (physical association). competition binding, ovary cell line, PMID 9139699
Ccl4 interacts with Ccr1 (physical association). competition binding, ovary cell line, PMID 9139699
Ccl4 interacts with Ccr3 (physical association). competition binding, ovary cell line, PMID 9139699
Ccl4 interacts with Ccr5 (physical association). competition binding, ovary cell line, PMID 9139699
Jun interacts with Ccl4 (physical association; Ccl4 dna). chromatin immunoprecipitation assays, macrophage, PMID 19299558
Ncor1 interacts with Ccl4 (physical association; Ccl4 dna). chromatin immunoprecipitation assays, macrophage, PMID 19299558